CSRP2 inhibits the necroptosis of glioma cells by activating the JAK-STAT1 signaling pathway
Cysteine‑ and glycine‑rich protein 2: A vital regulator that inhibits necroptosis glioma cell by activating the JAK‑STAT1 pathways. Dongsheng Lv, et al. Oncol Rep. 2025 Mar;53(3). PMC11826106, F9

CSRP2 inhibits the necroptosis of glioma cells by activating the JAK-STAT1 signaling pathway. CSRP2 inhibits the blocking effect of PIAS1 on STAT1 by binding to PIAS1 and activated STAT1 can bind to the necroptosis pathway protein RIPK3 to inhibit its transcription, and further inhibit necroptosis of glioma cells by inhibiting the phosphorylation of downstream MLKL. CSRP2, cysteine- and glycine-rich protein; PIAS1, protein inhibitor of activated STAT1

Candidate Homo sapiens genes, from OCR of the figure and alias matching: PIAS1, CSRP2, STAT1, RIPK3, RIPK1, MLKL
